Kinase: Cdkl5 (cyclin dependent kinase like 5)
Species: Mus musculus
Database: PhosphoSitePlus kinase-substrate dataset
Notation: residue and position, then seven residues on each side, with modifiable residues in lower case

Substrates (4):
- Amph (amphiphysin): S293 PAPVRPRsPsQtRKG (in vitro, human kinase)
- Arhgef2 (Rho/Rac guanine nucleotide exchange factor 2): S122 TTRERPtsAIyPsDs (in vitro)
- Map1s (microtubule-associated protein 1S): S812 GDRNRPLsARSEPAD (in vivo and in vitro); S786 KAPARPssAsAtPRA (in vivo and in vitro)
- Mapre2 (microtubule-associated protein, RP/EB family, member 2): S222 STPsRPssAKRASSS (in vivo and in vitro)
